3-dehydroquinate synthase (gene AROB, UniProt Q6A8I2, HMDBP12901); also called DHQS

Organism: Cutibacterium acnes KPA171202
EC: 4.2.3.4
Specific function: Catalyzes the conversion of 3-deoxy-D-arabino-heptulosonate 7-phosphate (DAHP) to dehydroquinate (DHQ).
Domains: DHQ_synthase (PF01761)

Associated metabolites
D-Erythrose

Pathways
Biosynthesis of amino acids (map01230); Biosynthesis of secondary metabolites (map01110); chorismate biosynthesis; Phenylalanine, tyrosine and tryptophan biosynthesis (map00400)

Gene Ontology
Biological process: cellular amino acid biosynthetic process; aromatic amino acid family biosynthetic process; chorismate biosynthetic process
Cellular component: cytoplasm
Molecular function: nucleotide binding; metal ion binding; 3-dehydroquinate synthase activity

References
PMID 15286373